# Emirodatamab (USAN/INN)
KEGG drug D12641

Properties
  Formula: C4684H7200N1270O1461S37
  Exact mass: 105799.7811
  Mol weight: 105865.40
  Type: Peptide Bispecific antibody
  Sequence: QVTLKESGPT LVKPTETLTL TCTLSGFSLN NARMGVSWIR QPPGKCLEWL AHIFSNDEKS YSTSLKNRLT ISKDSSKTQV VLTMTNVDPV DTATYYCARI VGYGSGWYGF FDYWGQGTLV TVSSGGGGSG GGGSGGGGSD IQMTQSPSSL SASVGDRVTI TCRASQGIRN DLGWYQQKPG KAPKRLIYAA STLQSGVPSR FSGSGSGTEF TLTISSLQPE DFATYYCLQH NSYPLTFGCG TKVEIKSGGG GSEVQLVESG GGLVQPGGSL KLSCAASGFT FNKYAMNWVR QAPGKGLEWV ARIRSKYNNY ATYYADSVKD RFTISRDDSK NTAYLQMNNL KTEDTAVYYC VRHGNFGNSY ISYWAYWGQG TLVTVSSGGG GSGGGGSGGG GSQTVVTQEP SLTVSPGGTV TLTCGSSTGA VTSGNYPNWV QQKPGQAPRG LIGGTKFLAP GTPARFSGSL LGGKAALTLS GVQPEDEAEY YCVLWYSNRW VFGGGTKLTV LGGGGDKTHT CPPCPAPELL GGPSVFLFPP KPKDTLMISR TPEVTCVVVD VSHEDPEVKF NWYVDGVEVH NAKTKPCEEQ YGSTYRCVSV LTVLHQDWLN GKEYKCKVSN KALPAPIEKT ISKAKGQPRE PQVYTLPPSR EEMTKNQVSL TCLVKGFYPS DIAVEWESNG QPENNYKTTP PVLDSDGSFF LYSKLTVDKS RWQQGNVFSC SVMHEALHNH YTQKSLSLSP GKGGGGSGGG GSGGGGSGGG GSGGGGSGGG GSDKTHTCPP CPAPELLGGP SVFLFPPKPK DTLMISRTPE VTCVVVDVSH EDPEVKFNWY VDGVEVHNAK TKPCEEQYGS TYRCVSVLTV LHQDWLNGKE YKCKVSNKAL PAPIEKTISK AKGQPREPQV YTLPPSREEM TKNQVSLTCL VKGFYPSDIA VEWESNGQPE NNYKTTPPVL DSDGSFFLYS KLTVDKSRWQ QGNVFSCSVM HEALHNHYTQ KSLSLSPGK (Disulfide bridge: 22-97, 46-239, 162-227, 274-350, 414-482, 511-768, 514-771, 546-606, 577-587, 652-710, 803-863, 834-844, 909-967)

Efficacy
  Antineoplastic

Targets
  FLT3 (CD135)
  CD3E

Pathways of the targets
  Hematopoietic cell lineage (hsa04640)
  Pathways in cancer (hsa05200)

Classification
  Target-based classification of drugs > Protein kinases > Receptor tyrosine kinases (RTK) > PDGFR family > FLT3 (CD135)
  Target-based classification of drugs > Cell surface molecules and ligands > Other cell surface molecules > CD molecules > CD3E

Comment
  Treatment of acute myeloid leukemia

Cross-references
  CAS: 2449199-61-3
  PubChem: 497621054
